HSPB7: innate immunity interactions
Curated in InnateDB. Organism: Homo sapiens.

APP interacts with HSPB7 (physical association). protein array, PMID 21832049
TRIM23 interacts with HSPB7 (physical association). two hybrid, PMID 25416956